MNXR134159: unspecific monooxygenase

Reaction: (+)-4-Hydroxybunitrolol + Oxidized flavoprotein + H2O = (+)-Bunitrolol + Reduced flavoprotein + O2
Not balanced or not checked.
EC numbers: 1.14.14.1 (unspecific monooxygenase)

The same reaction in each source database:
- SABIO-RK 9974: O2 + Reduced flavoprotein + (+)-Bunitrolol = H2O + Oxidized flavoprotein + (+)-4-Hydroxybunitrolol
